EML4 and NUDC in mitotic spindle formation

Organism: Homo sapiens
Source: Reactome R-HSA-9648025; GO: mitotic spindle organization (GO:0007052)

Part of: Mitotic Prometaphase

EML4 and NUDC proteins are required for mitotic spindle formation, attachment of spindle microtubule ends to kinetochores, and alignment of mitotic chromosome at the metaphase plate. EML4 is a WD40 family protein that binds to interphase microtubules and stabilizes them (Houtman et al. 2007, Adib et al. 2019). At mitotic entry, EML4 undergoes phosphorylation (Pollmann et al. 2006, Adib et al. 2019) by serine/threonine kinases NEK6 and NEK7, leading to its dissociation from microtubules, which is necessary for the assembly of a dynamic mitotic spindle (Adib et al. 2019). EML4, through its WD40 repeats, interacts with NUDC and recruits it to the kinetochores of the mitotic spindle (Chen et al. 2015). It is possible that other mitotic kinases, besides NEK6 and NEK7, also phosphorylate EML4. Phosphorylation of different residues of EML4 could reduce or increase affinity of EML4 for specific subpopulations of microtubules in mitosis.
A recurrent genomic rearrangement, reported in about 5% cases of non-small cell lung cancer (NSCLC) fuses the N-terminal portion of EML4 with the C-terminal portion of ALK (anaplastic lymphoma kinase), resulting in a constitutively active ALK (Soda et al. 2007, Richards et al. 2015).
PMID: 17196341, 25740311, 17625570, 25789526, 16890222, 31409757

Steps in order:

Step 1. PLK1 phosphorylates NUDC
The polo-like kinase PLK1 phosphorylates NUDC on serine residues S274 and S326. PLK1-mediated phosphorylation of NUDC is required for both mitotic spindle formation and cytokinesis (Zhou et al. 2003). Interaction of NUDC with dynactin and dynein complexes is also important for its role in mitosis (Aumais et al. 2003). In interphase cells, NUDC is acetylated on lysine residue K39 by an unknown protein acetyl transferase. Deacetylation of NUDC, possibly by HDAC3, at the beginning of mitosis is required for mitotic progression. The interaction of NUDC with PLK1 does not depend on the acetylation status of NUDC (Chuang et al. 2013).
Equation: NUDC [nucleoplasm] + 2 ATP [cytosol] → phospho-NudC [cytosol] + 2 ADP [cytosol]
Catalyst: p-T210-PLK1 [cytosol], protein serine/threonine kinase activity (EC 2.7.11.-)
Where:
  phospho-NudC: with O-phospho-L-serine at 274, O-phospho-L-serine at 326
  p-T210-PLK1: with O-phospho-L-threonine at 210
PMID: 12852857, 24069238, 12679384
Follows, from another pathway: PLK1 phosphorylates BORA (in Regulation of PLK1 Activity at G2/M Transition)
Leads to: step 3

Step 2. EML4 trimerizes
EML4, a microtubule binding protein involved in mitotic spindle formation, forms homotrimers. Trimerization involves the trimerization domain (TD) and the basic region of EML4 and is necessary for its association with the microtubules (Richards et al. 2015). Heterotrimerization of EML4 with other EML family members has not been examined.
Equation: 3 EML4 → EML4 homotrimer
Location: cytosol
Where:
  EML4 homotrimer = complex of 3 EML4
PMID: 25740311
Leads to: step 5, step 3, step 4

Step 3. EML4 recruits NUDC to mitotic spindle
EML4 binds to NUDC and recruits it to the kinetochores of the mitotic spindle. The interaction involves the WD40 repeats of EML4 and the C-terminus of NUDC (Chen et al. 2015). Knockdown of EML4 produces similar mitotic defects as the knockdown of NUDC. The knockdown of either of these two genes frequently results in post-mitotic cell death, due to activation of the mitotic spindle checkpoint (Chen et al. 2015, Adib et al. 2019). It is uncertain if PLK1-mediated phosphorylation of NUDC precedes its binding to EML4.
Equation: Microtubule-bound kinetochore [cytosol] + phospho-NudC [cytosol] + EML4 homotrimer [cytosol] → p-S274,S326-NUDC:EML4 homotrimer:Microtubule-bound kinetochore [spindle]
Where:
  Microtubule-bound kinetochore = complex of Kinetochore, 15 Microtubule
  Kinetochore = complex of KIF2C, RCC2, RZZ complex, PPP1CC, RPS27, MAD1L1, Kif2B, AHCTF1, PP2A, Clasp1, CLIP1, SKA1, CDC20, BUB1, RanGap1, CCAN network, Mitotic checkpoint complex, Clasp2, CENPA, RANBP2, PLK1, SPDL1, INCENP, NudC, KIF18A, MAPRE1, CKAP5, Nup107-160 complex, TAOK1, SGO1, Chromosome passenger complex, KMN network, NDEL1, SKA2, XPO1, NDE1, B9D2, SGO2, CENPF, CENPE, PAFAH1B1, ERCC6L, Kif2a, Dynein complex
  RZZ complex = complex of Zwilch, ZW10, KNTC1
  PP2A = complex of PP2A regulatory subunit B56, PP2A-catalytic subunit C, PP2A-subunit A
  PP2A regulatory subunit B56 = any of PPP2R5A, PPP2R5B, PPP2R5D, PPP2R5C, PPP2R5E
  PP2A-catalytic subunit C = any of PPP2CA, PPP2CB
  PP2A-subunit A = any of PPP2R1A, PPP2R1B
  CCAN network = complex of CENP-(H,I, K) complex, CENPM, APITD1 (CENPS), CENP-O complex, CENPT, CENPN, CENPC1, CENPL
  CENP-(H,I, K) complex = complex of CENPI, CENPK, CENPH
  CENP-O complex = complex of CENPP, MLF1IP (CENPU), CENPO, CENPQ, ITGB3BP
  Mitotic checkpoint complex = complex of CDC20, BUB1B, BUB3, MAD2L1
  Nup107-160 complex = complex of Nup107, SEC13, NUP98-5, Nup37, Nup133, SEH1L-1, Nup85, Nup160, Nup43
  Chromosome passenger complex = complex of CDCA8, AURKB, INCENP, BIRC5
  KMN network = complex of KNL1:ZWINT, NDC80 complex, Mis12 complex
  KNL1:ZWINT = complex of KNL1, Zwint
  NDC80 complex = complex of SPC24, NUF2, SPC25, NDC80
  Mis12 complex = complex of DSN1, PMF1, MIS12, NSL1
  Dynein complex = complex of 2 DLCs, 2 DLIs, DHC dimer, 2 DICs
  DLCs = any of DYNLL1, DYNLL2
  DLIs = any of DYNC1LI2, DYNC1LI1
  DHC dimer = complex of 2 DYNC1H1
  DICs = any of DYNC1I1, DYNC1I2
  Microtubule = complex of 13 Microtubule protofilament
  p-S274,S326-NUDC:EML4 homotrimer:Microtubule-bound kinetochore = complex of Microtubule-bound kinetochore, phospho-NudC, EML4 homotrimer
PMID: 25789526, 31409757
Follows, from another pathway: Kinetochore capture of astral microtubules (in Mitotic Prometaphase)

Step 4. EML4 binds to microtubules
In interphase cells, EML4 associates with cytosolic microtubules. The interaction involves the N-terminal domain of EML4 (Pollmann et al. 2006). EML4 trimerization is needed for microtubule binding (Richards et al. 2015). EML4 binding stabilizes interphase microtubules (Houtman et al. 2007, Adib et al. 2019).
Equation: EML4 homotrimer + Microtubule → EML4 homotrimer:Microtubule
Location: cytosol
Negative regulators: p-3S,2T-NEK9: p-S206-NEK6/ p-S195-NEK7
Where:
  EML4 homotrimer:Microtubule = complex of EML4 homotrimer, Microtubule
  p-3S,2T-NEK9: p-S206-NEK6/ p-S195-NEK7 = complex of p-3S,2T-NEK9, p-S206-NEK6/p-S195-NEK7
  p-3S,2T-NEK9 (as a complex) = complex of 2 p-3S,2T-NEK9
  p-3S,2T-NEK9: with O-phospho-L-serine at 29, O-phospho-L-threonine at 210, O-phospho-L-threonine at 333, O-phospho-L-serine at 750, O-phospho-L-serine at 869
  p-S206-NEK6/p-S195-NEK7 = any of p-S206-NEK6, p-S195-NEK7
  p-S206-NEK6: with O-phospho-L-serine at 206
  p-S195-NEK7: with O-phospho-L-serine at 195
PMID: 17196341, 25740311, 16890222, 31409757

Step 5. NEK6 and NEK7 phosphorylate EML4
At mitotic entry, EML4 undergoes phosphorylation on serine and/or threonine residues (Pollmann et al. 2006). NEK6 and NEK7 serine/threonine kinases phosphorylate EML4 at evolutionarily conserved serine residues S144 and S146. Phosphorylation of EML4 at S144 and S146 reduces the affinity of EML4 for microtubules, leading to an increase in microtubule instability that is necessary for the assembly of a dynamic mitotic spindle and successful segregation of duplicated chromosomes (Adib et al. 2019).
Equation: EML4 homotrimer + 6 ATP → p-S,T-EML4 homotrimer + 6 ADP
Location: cytosol
Catalyst: p-3S,2T-NEK9: p-S206-NEK6/ p-S195-NEK7, protein serine/threonine kinase activity (active unit: p-S206-NEK6/p-S195-NEK7) (EC 2.7.11.-)
Where:
  p-S,T-EML4 homotrimer = complex of 3 p-S,T-EML4
  p-S,T-EML4: with O-phospho-L-serine, O-phospho-L-threonine
PMID: 16890222, 31409757
Follows, from another pathway: NEK9 phosphorylates NEK6/NEK7 (in Activation of NIMA Kinases NEK9, NEK6, NEK7)

Genes (98): AHCTF1, AURKB, B9D2, BIRC5, BUB1, BUB1B, BUB3, CDC20, CDCA8, CENPA, CENPC, CENPE, CENPF, CENPH, CENPI, CENPK, CENPL, CENPM, CENPN, CENPO, CENPP, CENPQ, CENPS, CENPT, CENPU, CKAP5, CLASP1, CLASP2, CLIP1, DSN1, DYNC1H1, DYNC1I1, DYNC1I2, DYNC1LI1, DYNC1LI2, DYNLL1, DYNLL2, EML4, ERCC6L, INCENP, ITGB3BP, KIF18A, KIF2A, KIF2B, KIF2C, KNL1, KNTC1, MAD1L1, MAD2L1, MAPRE1, MIS12, NDC80, NDE1, NDEL1, NEK6, NEK7, NEK9, NSL1, NUDC, NUF2, NUP107, NUP133, NUP160, NUP37, NUP43, NUP85, NUP98, PAFAH1B1, PLK1, PMF1, PPP1CC, PPP2CA, PPP2CB, PPP2R1A, PPP2R1B, PPP2R5A, PPP2R5B, PPP2R5C, PPP2R5D, PPP2R5E, RANBP2, RANGAP1, RCC2, RPS27, SEC13, SEH1L, SGO1, SGO2, SKA1, SKA2, SPC24, SPC25, SPDL1, TAOK1, XPO1, ZW10, ZWILCH, ZWINT